Organisms with evidence: Coffea arabica, Camellia sinensis
Source: MetaCyc

Reaction steps:
1. S-adenosyl-L-methionine + xanthosine => 7-methylxanthosine + S-adenosyl-L-homocysteine (EC 2.1.1.158)
   enzyme: xanthosine:S-adenosyl-L-methionine 7-N-methyltransferase, gene not recorded (protein 7-methylxanthosine synthase)
   enzyme: xanthosine:S-adenosylmethionine 7-N-methyltransferase, gene not recorded (protein 7-methylxanthosine synthase)
   enzyme: xanthosine:S-adenosyl-L-methionine 7-N-methyltransferase [Coffea arabica], encoded by CmXRS1, CaXMT1
2. 7-methylxanthosine + H2O => D-ribofuranose + 7-methylxanthine + H+ (EC 3.2.2.25)
   enzyme: 7-methylxanthosine hydrolase, gene not recorded (protein N-methyl nucleosidase); inhibited by 7-methylhypoxanthine, 7-methylxanthine, EDTA
3. S-adenosyl-L-methionine + 7-methylxanthine => H+ + theobromine + S-adenosyl-L-homocysteine (EC 2.1.1.159)
   enzyme: 7-methylxanthine:S-adenosyl-L-methionine 3-N-methyltransferase, gene not recorded (protein caffeine synthase)
   enzyme: 7-methylxanthine:S-adenosyl-L-methione 3-N-methyltransferase, gene not recorded (protein theobromine synthase)
   enzyme: 7-methylxanthine:S-adenosyl-L-methionine 3-N-methyltransferase [Coffea arabica], encoded by CaMXMT1; located in cytoplasm
   enzyme: 7-methylxanthine:S-adenosyl-L-methionine 3-N-methyltransferase [Coffea arabica], encoded by CaMXMT2, CCS1, CaDXMT1
   enzyme: 7-methylxanthine:S-adenosyl-L-methionine 3-N-methyltransferase [Camellia sinensis], encoded by TCS1
4. S-adenosyl-L-methionine + theobromine => H+ + caffeine + S-adenosyl-L-homocysteine (EC 2.1.1.160)
   enzyme: theobromine:S-adenosyl-L-methionine 1-N-methyltransferase, gene not recorded (protein caffeine synthase)
   enzyme: theobromine:S-adenosyl-L-methionine 1-N-methyltransferase [Coffea arabica], encoded by CCS1, CaDXMT1
   enzyme: theobromine:S-adenosyl-L-methionine 1-N-methyltransferase [Camellia sinensis], encoded by TCS1

Genes (7): CmXRS1, CaXMT1, CaMXMT1, CaMXMT2, CCS1, CaDXMT1, TCS1

This is the pathway caffeine biosynthesis I

Identifier: PWY-5037
Pathway class: Caffeine Biosynthesis
Linked pathways: xanthosine -> purine nucleosides salvage II (plant)
Expected taxonomic range: Malvaceae; Rubiaceae; Theaceae
Expected taxonomic range: Malvaceae; Rubiaceae; Theaceae
